Compound: Ultra-long-chain fatty acid
KEGG compound C22352

[Reactions]
Ultra-long-chain fatty acid + [Reduced NADPH---hemoprotein reductase] + Oxygen <=> Ultra-long-chain omega-hydroxy fatty acid + [Oxidized NADPH---hemoprotein reductase] + H2O (R12714, EC 1.14.14.177)

[Pathways]
Cornified envelope formation (map04382)
